tris(1,3-dichloro-2-propyl)phosphate
Mus musculus, Comparative Toxicogenomics Database, MeSH C016805

Tris(1,3-dichloro-2-propyl)phosphate results in increased expression of mRNA:
- Casp9, Ccl2, Cd68, Cd86, Fcgr3, Il1b, Nefh, Nes, Panx1, Tlr2, Tlr4, Tnf (PMID 31894355)
- Atf4, Atf6, Casp12, Ddit3, Eif2a, Hspa5, Xbp1 (PMID 38331085)
- Atg7, Jun (PMID 34036598)
- Cyp3a11, Gstm3 (PMID 36493961)

Tris(1,3-dichloro-2-propyl)phosphate results in decreased expression of protein:
- Aurka, Chek1, Cks2, Rrm2 (PMID 34036598)
- Ccnb1, Ccnd1, Cdk1, Cdk4 (PMID 30842366)
- Rbfox3 (PMID 31894355)

Tris(1,3-dichloro-2-propyl)phosphate results in decreased expression of mRNA:
- Aurka, Chek1, Cks2 (PMID 34036598)
- Cyp17a1, Scarb1, Star (PMID 36115506)
- Bcl2, Tubb3 (PMID 31894355)

Tris(1,3-dichloro-2-propyl)phosphate results in increased expression of protein:
- Atg7, Jun (PMID 34036598)
- Cd68, Il1b (PMID 31894355)
- Cycs, Parp1 (PMID 38331085)
- Casp3 (PMID 30842366)

Tris(1,3-dichloro-2-propyl)phosphate results in increased activity of protein:
- Casp3, Casp9 (PMID 38331085)

Tris(1,3-dichloro-2-propyl)phosphate results in increased expression of protein modified form:
- Casp3, H2ax (PMID 30842366)

Tris(1,3-dichloro-2-propyl)phosphate results in decreased expression of protein modified form:
- Cdk1 (PMID 30842366)

Interactions in context:
- [tris(1,3-dichloro-2-propyl)phosphate co-treated with Tritolyl Phosphates co-treated with triphenyl phosphate] results in increased expression of ABCB11 mRNA (PMID 32360330)
- [tris(2-butoxyethyl) phosphate co-treated with IMOL S-140 co-treated with tri-(2-chloroisopropyl)phosphate co-treated with tris(1,3-dichloro-2-propyl)phosphate co-treated with triphenyl phosphate co-treated with santicizer 148 co-treated with tris(chloroethyl)phosphate co-treated with 2-ethylhexyldiphenylphosphate co-treated with tributyl phosphate] results in decreased expression of ADM mRNA (PMID 33367866)
- [tris(2-butoxyethyl) phosphate co-treated with IMOL S-140 co-treated with tri-(2-chloroisopropyl)phosphate co-treated with tris(1,3-dichloro-2-propyl)phosphate co-treated with triphenyl phosphate co-treated with santicizer 148 co-treated with tris(chloroethyl)phosphate co-treated with 2-ethylhexyldiphenylphosphate co-treated with tributyl phosphate] results in increased expression of ADM2 mRNA (PMID 33367866)
- [tris(1,3-dichloro-2-propyl)phosphate co-treated with triphenyl phosphate co-treated with Tritolyl Phosphates] results in increased expression of AGRP mRNA (PMID 29112739, 33280148)
- [tris(1,3-dichloro-2-propyl)phosphate co-treated with Tritolyl Phosphates co-treated with triphenyl phosphate] results in increased expression of AGRP mRNA (PMID 32360330)
- [tris(2-butoxyethyl) phosphate co-treated with IMOL S-140 co-treated with tri-(2-chloroisopropyl)phosphate co-treated with tris(1,3-dichloro-2-propyl)phosphate co-treated with triphenyl phosphate co-treated with santicizer 148 co-treated with tris(chloroethyl)phosphate co-treated with 2-ethylhexyldiphenylphosphate co-treated with tributyl phosphate] results in decreased expression of APLNR mRNA (PMID 33367866)
- [tris(2-butoxyethyl) phosphate co-treated with IMOL S-140 co-treated with tri-(2-chloroisopropyl)phosphate co-treated with tris(1,3-dichloro-2-propyl)phosphate co-treated with triphenyl phosphate co-treated with santicizer 148 co-treated with tris(chloroethyl)phosphate co-treated with 2-ethylhexyldiphenylphosphate co-treated with tributyl phosphate] results in increased expression of ASNS mRNA (PMID 33367866)
- [tris(2-butoxyethyl) phosphate co-treated with IMOL S-140 co-treated with tri-(2-chloroisopropyl)phosphate co-treated with tris(1,3-dichloro-2-propyl)phosphate co-treated with triphenyl phosphate co-treated with santicizer 148 co-treated with tris(chloroethyl)phosphate co-treated with 2-ethylhexyldiphenylphosphate co-treated with tributyl phosphate] results in increased expression of ATF4 mRNA (PMID 33367866)
- [tris(2-butoxyethyl) phosphate co-treated with IMOL S-140 co-treated with tri-(2-chloroisopropyl)phosphate co-treated with tris(1,3-dichloro-2-propyl)phosphate co-treated with triphenyl phosphate co-treated with santicizer 148 co-treated with tris(chloroethyl)phosphate co-treated with 2-ethylhexyldiphenylphosphate co-treated with tributyl phosphate] results in decreased expression of C3AR1 mRNA (PMID 33367866)
- ESR1 gene mutant form inhibits the reaction [[tris(1,3-dichloro-2-propyl)phosphate co-treated with triphenyl phosphate co-treated with Tritolyl Phosphates] results in increased expression of CACNA1G mRNA] (PMID 29112739)
- [tris(1,3-dichloro-2-propyl)phosphate co-treated with triphenyl phosphate co-treated with Tritolyl Phosphates] results in increased expression of CACNA1G mRNA (PMID 29112739)
- ESR1 gene mutant form inhibits the reaction [[tris(1,3-dichloro-2-propyl)phosphate co-treated with triphenyl phosphate co-treated with Tritolyl Phosphates] results in increased expression of CACNA1H mRNA] (PMID 29112739)
- [tris(1,3-dichloro-2-propyl)phosphate co-treated with triphenyl phosphate co-treated with Tritolyl Phosphates] results in increased expression of CACNA1H mRNA (PMID 29112739)
- ESR1 gene mutant form inhibits the reaction [[tris(1,3-dichloro-2-propyl)phosphate co-treated with triphenyl phosphate co-treated with Tritolyl Phosphates] results in increased expression of CACNA1I mRNA] (PMID 29112739)
- [tris(1,3-dichloro-2-propyl)phosphate co-treated with triphenyl phosphate co-treated with Tritolyl Phosphates] results in increased expression of CACNA1I mRNA (PMID 29112739)
- ESR1 gene mutant form inhibits the reaction [[tris(1,3-dichloro-2-propyl)phosphate co-treated with triphenyl phosphate co-treated with Tritolyl Phosphates] results in decreased expression of CARTPT mRNA] (PMID 29112739)
- [tris(1,3-dichloro-2-propyl)phosphate co-treated with triphenyl phosphate co-treated with Tritolyl Phosphates] results in decreased expression of CARTPT mRNA (PMID 29112739)
- ESR1 gene mutant form inhibits the reaction [[tris(1,3-dichloro-2-propyl)phosphate co-treated with triphenyl phosphate co-treated with Tritolyl Phosphates] results in decreased expression of CD36 mRNA] (PMID 29112739)
- [tris(1,3-dichloro-2-propyl)phosphate co-treated with triphenyl phosphate co-treated with Tritolyl Phosphates] results in decreased expression of CD36 mRNA (PMID 29112739)
- [tris(2-butoxyethyl) phosphate co-treated with IMOL S-140 co-treated with tri-(2-chloroisopropyl)phosphate co-treated with tris(1,3-dichloro-2-propyl)phosphate co-treated with triphenyl phosphate co-treated with santicizer 148 co-treated with tris(chloroethyl)phosphate co-treated with 2-ethylhexyldiphenylphosphate co-treated with tributyl phosphate] results in decreased expression of CDH5 mRNA (PMID 33367866)
- [tris(2-butoxyethyl) phosphate co-treated with IMOL S-140 co-treated with tri-(2-chloroisopropyl)phosphate co-treated with tris(1,3-dichloro-2-propyl)phosphate co-treated with triphenyl phosphate co-treated with santicizer 148 co-treated with tris(chloroethyl)phosphate co-treated with 2-ethylhexyldiphenylphosphate co-treated with tributyl phosphate] results in decreased expression of COL10A1 mRNA (PMID 33367866)
- [tris(2-butoxyethyl) phosphate co-treated with IMOL S-140 co-treated with tri-(2-chloroisopropyl)phosphate co-treated with tris(1,3-dichloro-2-propyl)phosphate co-treated with triphenyl phosphate co-treated with santicizer 148 co-treated with tris(chloroethyl)phosphate co-treated with 2-ethylhexyldiphenylphosphate co-treated with tributyl phosphate] results in decreased expression of COL13A1 mRNA (PMID 33367866)
- [tris(2-butoxyethyl) phosphate co-treated with IMOL S-140 co-treated with tri-(2-chloroisopropyl)phosphate co-treated with tris(1,3-dichloro-2-propyl)phosphate co-treated with triphenyl phosphate co-treated with santicizer 148 co-treated with tris(chloroethyl)phosphate co-treated with 2-ethylhexyldiphenylphosphate co-treated with tributyl phosphate] results in decreased expression of COL24A1 mRNA (PMID 33367866)
- [tris(2-butoxyethyl) phosphate co-treated with IMOL S-140 co-treated with tri-(2-chloroisopropyl)phosphate co-treated with tris(1,3-dichloro-2-propyl)phosphate co-treated with triphenyl phosphate co-treated with santicizer 148 co-treated with tris(chloroethyl)phosphate co-treated with 2-ethylhexyldiphenylphosphate co-treated with tributyl phosphate] results in decreased expression of CSF1R mRNA (PMID 33367866)
- [tris(2-butoxyethyl) phosphate co-treated with IMOL S-140 co-treated with tri-(2-chloroisopropyl)phosphate co-treated with tris(1,3-dichloro-2-propyl)phosphate co-treated with triphenyl phosphate co-treated with santicizer 148 co-treated with tris(chloroethyl)phosphate co-treated with 2-ethylhexyldiphenylphosphate co-treated with tributyl phosphate] results in increased expression of CTH mRNA (PMID 33367866)
- [tris(1,3-dichloro-2-propyl)phosphate co-treated with triphenyl phosphate co-treated with Tritolyl Phosphates] results in increased expression of CYP2B10 mRNA (PMID 29112739)
- [tris(1,3-dichloro-2-propyl)phosphate co-treated with Tritolyl Phosphates co-treated with triphenyl phosphate] results in increased expression of CYP2B10 mRNA (PMID 32360330)
- [tris(1,3-dichloro-2-propyl)phosphate co-treated with triphenyl phosphate co-treated with Tritolyl Phosphates] results in increased expression of CYP3A11 mRNA (PMID 29112739)
- ESR1 gene mutant form inhibits the reaction [[tris(1,3-dichloro-2-propyl)phosphate co-treated with triphenyl phosphate co-treated with Tritolyl Phosphates] results in decreased expression of CYP4A10 mRNA] (PMID 29112739)
- [tris(1,3-dichloro-2-propyl)phosphate co-treated with triphenyl phosphate co-treated with Tritolyl Phosphates] results in decreased expression of CYP4A10 mRNA (PMID 29112739)
- [tris(2-butoxyethyl) phosphate co-treated with IMOL S-140 co-treated with tri-(2-chloroisopropyl)phosphate co-treated with tris(1,3-dichloro-2-propyl)phosphate co-treated with triphenyl phosphate co-treated with santicizer 148 co-treated with tris(chloroethyl)phosphate co-treated with 2-ethylhexyldiphenylphosphate co-treated with tributyl phosphate] results in increased expression of DDIT3 mRNA (PMID 33367866)
- [tris(1,3-dichloro-2-propyl)phosphate co-treated with Tritolyl Phosphates co-treated with triphenyl phosphate] affects the expression of DGAT2 mRNA (PMID 32360330)
- ESR1 gene mutant form inhibits the reaction [[tris(1,3-dichloro-2-propyl)phosphate co-treated with triphenyl phosphate co-treated with Tritolyl Phosphates] results in decreased expression of and results in decreased secretion of INS1 protein] (PMID 29112739)
- ESR1 gene mutant form inhibits the reaction [[tris(1,3-dichloro-2-propyl)phosphate co-treated with triphenyl phosphate co-treated with Tritolyl Phosphates] results in decreased expression of and results in decreased secretion of LEP protein] (PMID 29112739)
- ESR1 gene mutant form inhibits the reaction [[tris(1,3-dichloro-2-propyl)phosphate co-treated with triphenyl phosphate co-treated with Tritolyl Phosphates] results in decreased expression of GHSR mRNA] (PMID 29112739)
- ESR1 gene mutant form inhibits the reaction [[tris(1,3-dichloro-2-propyl)phosphate co-treated with triphenyl phosphate co-treated with Tritolyl Phosphates] results in decreased expression of NPY mRNA] (PMID 29112739)
- ESR1 gene mutant form inhibits the reaction [[tris(1,3-dichloro-2-propyl)phosphate co-treated with triphenyl phosphate co-treated with Tritolyl Phosphates] results in decreased expression of NR0B2 mRNA] (PMID 29112739)
- ESR1 gene mutant form inhibits the reaction [[tris(1,3-dichloro-2-propyl)phosphate co-treated with triphenyl phosphate co-treated with Tritolyl Phosphates] results in increased expression of GHSR mRNA] (PMID 29112739)
- ESR1 gene mutant form inhibits the reaction [[tris(1,3-dichloro-2-propyl)phosphate co-treated with triphenyl phosphate co-treated with Tritolyl Phosphates] results in increased expression of INSR mRNA] (PMID 29112739)
- ESR1 gene mutant form inhibits the reaction [[tris(1,3-dichloro-2-propyl)phosphate co-treated with triphenyl phosphate co-treated with Tritolyl Phosphates] results in increased expression of KCNQ2 mRNA] (PMID 29112739)
- ESR1 gene mutant form inhibits the reaction [[tris(1,3-dichloro-2-propyl)phosphate co-treated with triphenyl phosphate co-treated with Tritolyl Phosphates] results in increased expression of KCNQ3 mRNA] (PMID 29112739)
- ESR1 gene mutant form inhibits the reaction [[tris(1,3-dichloro-2-propyl)phosphate co-treated with triphenyl phosphate co-treated with Tritolyl Phosphates] results in increased expression of KCNQ5 mRNA] (PMID 29112739)
- ESR1 gene mutant form inhibits the reaction [[tris(1,3-dichloro-2-propyl)phosphate co-treated with triphenyl phosphate co-treated with Tritolyl Phosphates] results in increased expression of KISS1 mRNA] (PMID 29112739)
- ESR1 gene mutant form inhibits the reaction [[tris(1,3-dichloro-2-propyl)phosphate co-treated with triphenyl phosphate co-treated with Tritolyl Phosphates] results in increased expression of LEPR mRNA] (PMID 29112739)
- ESR1 gene mutant form inhibits the reaction [[tris(1,3-dichloro-2-propyl)phosphate co-treated with triphenyl phosphate co-treated with Tritolyl Phosphates] results in increased expression of TRPC5 mRNA] (PMID 29112739)
- ESR1 gene mutant form results in decreased susceptibility to [tris(1,3-dichloro-2-propyl)phosphate co-treated with triphenyl phosphate co-treated with Tritolyl Phosphates] (PMID 29112739)
- [tris(1,3-dichloro-2-propyl)phosphate co-treated with triphenyl phosphate co-treated with Tritolyl Phosphates] results in decreased expression of ESR1 mRNA (PMID 29112739)
- [tris(1,3-dichloro-2-propyl)phosphate co-treated with Tritolyl Phosphates co-treated with triphenyl phosphate] results in increased expression of ESR1 mRNA (PMID 32360330)
- [tris(1,3-dichloro-2-propyl)phosphate co-treated with Tritolyl Phosphates co-treated with triphenyl phosphate] results in decreased expression of FASN mRNA (PMID 32360330)
- [tris(2-butoxyethyl) phosphate co-treated with IMOL S-140 co-treated with tri-(2-chloroisopropyl)phosphate co-treated with tris(1,3-dichloro-2-propyl)phosphate co-treated with triphenyl phosphate co-treated with santicizer 148 co-treated with tris(chloroethyl)phosphate co-treated with 2-ethylhexyldiphenylphosphate co-treated with tributyl phosphate] results in increased expression of FGF21 mRNA (PMID 33367866)
- [tris(2-butoxyethyl) phosphate co-treated with IMOL S-140 co-treated with tri-(2-chloroisopropyl)phosphate co-treated with tris(1,3-dichloro-2-propyl)phosphate co-treated with triphenyl phosphate co-treated with santicizer 148 co-treated with tris(chloroethyl)phosphate co-treated with 2-ethylhexyldiphenylphosphate co-treated with tributyl phosphate] results in increased expression of FLCN mRNA (PMID 33367866)
- [tris(1,3-dichloro-2-propyl)phosphate co-treated with Tritolyl Phosphates co-treated with triphenyl phosphate] results in increased expression of FOXO1 mRNA (PMID 32360330)
- [tris(1,3-dichloro-2-propyl)phosphate co-treated with Tritolyl Phosphates co-treated with triphenyl phosphate] results in decreased expression of G6PC1 mRNA (PMID 32360330)
- [tris(2-butoxyethyl) phosphate co-treated with IMOL S-140 co-treated with tri-(2-chloroisopropyl)phosphate co-treated with tris(1,3-dichloro-2-propyl)phosphate co-treated with triphenyl phosphate co-treated with santicizer 148 co-treated with tris(chloroethyl)phosphate co-treated with 2-ethylhexyldiphenylphosphate co-treated with tributyl phosphate] results in increased expression of GDF15 mRNA (PMID 33367866)
- [tris(1,3-dichloro-2-propyl)phosphate co-treated with triphenyl phosphate co-treated with Tritolyl Phosphates] results in increased expression of and results in increased secretion of GHRL protein (PMID 29112739)
- [tris(1,3-dichloro-2-propyl)phosphate co-treated with triphenyl phosphate co-treated with Tritolyl Phosphates] results in decreased expression of GHSR mRNA (PMID 29112739)
- [tris(1,3-dichloro-2-propyl)phosphate co-treated with triphenyl phosphate co-treated with Tritolyl Phosphates] results in increased expression of GHSR mRNA (PMID 29112739)
- [tris(1,3-dichloro-2-propyl)phosphate co-treated with triphenyl phosphate co-treated with Tritolyl Phosphates] results in decreased expression of and results in decreased secretion of INS1 protein (PMID 29112739)
- [tris(1,3-dichloro-2-propyl)phosphate co-treated with triphenyl phosphate co-treated with Tritolyl Phosphates] results in increased expression of INSR mRNA (PMID 29112739)
- [tris(1,3-dichloro-2-propyl)phosphate co-treated with Tritolyl Phosphates co-treated with triphenyl phosphate] results in decreased expression of INSR mRNA (PMID 32360330)
- [tris(1,3-dichloro-2-propyl)phosphate co-treated with triphenyl phosphate co-treated with Tritolyl Phosphates] results in increased expression of KCNQ2 mRNA (PMID 29112739)
- [tris(1,3-dichloro-2-propyl)phosphate co-treated with triphenyl phosphate co-treated with Tritolyl Phosphates] results in increased expression of KCNQ3 mRNA (PMID 29112739)
- [tris(1,3-dichloro-2-propyl)phosphate co-treated with triphenyl phosphate co-treated with Tritolyl Phosphates] results in increased expression of KCNQ5 mRNA (PMID 29112739)
- [tris(1,3-dichloro-2-propyl)phosphate co-treated with triphenyl phosphate co-treated with Tritolyl Phosphates] results in increased expression of KISS1 mRNA (PMID 29112739)
- [tris(1,3-dichloro-2-propyl)phosphate co-treated with Tritolyl Phosphates co-treated with triphenyl phosphate] results in decreased expression of KISS1 mRNA (PMID 32360330)
- [tris(1,3-dichloro-2-propyl)phosphate co-treated with triphenyl phosphate co-treated with Tritolyl Phosphates] results in decreased expression of and results in decreased secretion of LEP protein (PMID 29112739)
- [tris(1,3-dichloro-2-propyl)phosphate co-treated with triphenyl phosphate co-treated with Tritolyl Phosphates] results in increased expression of LEPR mRNA (PMID 29112739)
- [tris(1,3-dichloro-2-propyl)phosphate co-treated with Tritolyl Phosphates co-treated with triphenyl phosphate] results in decreased expression of LEPR mRNA (PMID 32360330)
- [tris(1,3-dichloro-2-propyl)phosphate co-treated with triphenyl phosphate co-treated with Tritolyl Phosphates] results in decreased expression of NPY mRNA (PMID 29112739)
- [tris(1,3-dichloro-2-propyl)phosphate co-treated with triphenyl phosphate co-treated with Tritolyl Phosphates] results in decreased expression of NR0B2 mRNA (PMID 29112739)
- tris(1,3-dichloro-2-propyl)phosphate binds to and results in increased activity of NR1I2 protein (PMID 33049310)
- [tris(1,3-dichloro-2-propyl)phosphate co-treated with triphenyl phosphate co-treated with Tritolyl Phosphates] results in increased activity of NR1I2 protein (PMID 29112739)
- [tris(1,3-dichloro-2-propyl)phosphate co-treated with triphenyl phosphate co-treated with Tritolyl Phosphates] results in increased activity of NR1I3 protein (PMID 29112739)
- [tris(2-butoxyethyl) phosphate co-treated with IMOL S-140 co-treated with tri-(2-chloroisopropyl)phosphate co-treated with tris(1,3-dichloro-2-propyl)phosphate co-treated with triphenyl phosphate co-treated with santicizer 148 co-treated with tris(chloroethyl)phosphate co-treated with 2-ethylhexyldiphenylphosphate co-treated with tributyl phosphate] results in increased expression of PCK2 mRNA (PMID 33367866)
- [tris(1,3-dichloro-2-propyl)phosphate co-treated with Tritolyl Phosphates co-treated with triphenyl phosphate] results in increased expression of PDYN mRNA (PMID 32360330)
- [tris(1,3-dichloro-2-propyl)phosphate co-treated with triphenyl phosphate co-treated with Tritolyl Phosphates] results in increased expression of POMC mRNA (PMID 29112739)
- tris(1,3-dichloro-2-propyl)phosphate binds to and results in increased activity of PPARG protein (PMID 33049310)
- [tris(1,3-dichloro-2-propyl)phosphate co-treated with triphenyl phosphate co-treated with Tritolyl Phosphates] results in increased expression of PPARG mRNA (PMID 29112739)
- [tris(1,3-dichloro-2-propyl)phosphate co-treated with Tritolyl Phosphates co-treated with triphenyl phosphate] results in increased expression of PPARG mRNA (PMID 32360330)
- [tris(2-butoxyethyl) phosphate co-treated with IMOL S-140 co-treated with tri-(2-chloroisopropyl)phosphate co-treated with tris(1,3-dichloro-2-propyl)phosphate co-treated with triphenyl phosphate co-treated with santicizer 148 co-treated with tris(chloroethyl)phosphate co-treated with 2-ethylhexyldiphenylphosphate co-treated with tributyl phosphate] results in decreased expression of PTPRB mRNA (PMID 33367866)
- [tris(2-butoxyethyl) phosphate co-treated with IMOL S-140 co-treated with tri-(2-chloroisopropyl)phosphate co-treated with tris(1,3-dichloro-2-propyl)phosphate co-treated with triphenyl phosphate co-treated with santicizer 148 co-treated with tris(chloroethyl)phosphate co-treated with 2-ethylhexyldiphenylphosphate co-treated with tributyl phosphate] results in decreased expression of RUNX2 mRNA (PMID 33367866)
- [tris(2-butoxyethyl) phosphate co-treated with IMOL S-140 co-treated with tri-(2-chloroisopropyl)phosphate co-treated with tris(1,3-dichloro-2-propyl)phosphate co-treated with triphenyl phosphate co-treated with santicizer 148 co-treated with tris(chloroethyl)phosphate co-treated with 2-ethylhexyldiphenylphosphate co-treated with tributyl phosphate] results in decreased expression of RUNX3 mRNA (PMID 33367866)
- [tris(2-butoxyethyl) phosphate co-treated with IMOL S-140 co-treated with tri-(2-chloroisopropyl)phosphate co-treated with tris(1,3-dichloro-2-propyl)phosphate co-treated with triphenyl phosphate co-treated with santicizer 148 co-treated with tris(chloroethyl)phosphate co-treated with 2-ethylhexyldiphenylphosphate co-treated with tributyl phosphate] results in decreased expression of SMPD3 mRNA (PMID 33367866)
- [tris(2-butoxyethyl) phosphate co-treated with IMOL S-140 co-treated with tri-(2-chloroisopropyl)phosphate co-treated with tris(1,3-dichloro-2-propyl)phosphate co-treated with triphenyl phosphate co-treated with santicizer 148 co-treated with tris(chloroethyl)phosphate co-treated with 2-ethylhexyldiphenylphosphate co-treated with tributyl phosphate] results in decreased expression of SP7 mRNA (PMID 33367866)
- [tris(1,3-dichloro-2-propyl)phosphate co-treated with Tritolyl Phosphates co-treated with triphenyl phosphate] results in increased expression of TAC2 mRNA (PMID 32360330)
- [tris(2-butoxyethyl) phosphate co-treated with IMOL S-140 co-treated with tri-(2-chloroisopropyl)phosphate co-treated with tris(1,3-dichloro-2-propyl)phosphate co-treated with triphenyl phosphate co-treated with santicizer 148 co-treated with tris(chloroethyl)phosphate co-treated with 2-ethylhexyldiphenylphosphate co-treated with tributyl phosphate] results in increased expression of TRIB3 mRNA (PMID 33367866)
- [tris(1,3-dichloro-2-propyl)phosphate co-treated with triphenyl phosphate co-treated with Tritolyl Phosphates] results in increased expression of TRPC5 mRNA (PMID 29112739)

Effects on cell and tissue processes:
- tris(1,3-dichloro-2-propyl)phosphate results in increased adipose tissue development (PMID 36493961)
- [tris(1,3-dichloro-2-propyl)phosphate results in increased adipose tissue development] which results in increased white fat cell proliferation, in Testis, Adipose Tissue, White (PMID 36493961)
- tris(1,3-dichloro-2-propyl)phosphate results in increased apoptotic process, in Hippocampus (PMID 31894355)
- tris(1,3-dichloro-2-propyl)phosphate affects ATP metabolic process, in Leydig Cells, Cell Line, Tumor (PMID 36115506)
- [tris(1,3-dichloro-2-propyl)phosphate affects ATP metabolic process] which results in decreased abundance of Adenosine Triphosphate, in Leydig Cells, Cell Line, Tumor (PMID 36115506)
- tris(1,3-dichloro-2-propyl)phosphate results in decreased cellular metabolic process, in Leydig Cells, Cell Line, Tumor (PMID 36115506)
- [tris(2-butoxyethyl) phosphate co-treated with IMOL S-140 co-treated with tri-(2-chloroisopropyl)phosphate co-treated with tris(1,3-dichloro-2-propyl)phosphate co-treated with triphenyl phosphate co-treated with santicizer 148 co-treated with tris(chloroethyl)phosphate co-treated with 2-ethylhexyldiphenylphosphate co-treated with tributyl phosphate] results in decreased endochondral ossification, in Limb Buds, Cells, Cultured (PMID 33367866)
- tris(1,3-dichloro-2-propyl)phosphate results in decreased lipid droplet formation, in Spermatogonia, Cell Line, Lipid Droplets (PMID 35135005)
- tris(1,3-dichloro-2-propyl)phosphate results in increased lipid droplet formation, in Leydig Cells, Cell Line, Tumor, Lipid Droplets (PMID 35135005)
- tris(1,3-dichloro-2-propyl)phosphate results in increased lysosome organization, in Leydig Cells, Cell Line, Tumor, Lysosomes (PMID 35135005)
- [tris(1,3-dichloro-2-propyl)phosphate co-treated with triphenyl phosphate co-treated with Tritolyl Phosphates] affects male genitalia development, in Genitalia (PMID 33280148)
- tris(1,3-dichloro-2-propyl)phosphate results in increased microglial cell activation, in Hippocampus (PMID 31894355)
- tris(1,3-dichloro-2-propyl)phosphate results in increased microglial cell activation, in Cerebral Cortex, Microglia, Cells, Cultured (PMID 31894355)
- tris(1,3-dichloro-2-propyl)phosphate results in increased mitochondrial depolarization, in Leydig Cells, Cell Line, Tumor, Mitochondria (PMID 36115506)
- tris(1,3-dichloro-2-propyl)phosphate affects mitochondrial fission, in Leydig Cells, Cell Line, Tumor, Mitochondria (PMID 36115506)
- tris(1,3-dichloro-2-propyl)phosphate affects mitochondrion organization, in Leydig Cells, Cell Line, Tumor, Mitochondria (PMID 35135005)
- tris(1,3-dichloro-2-propyl)phosphate affects mitochondrion organization, in Spermatogonia, Cell Line (PMID 35135005)
- tris(1,3-dichloro-2-propyl)phosphate results in increased negative regulation of ATP biosynthetic process, in Spermatocytes, Cell Line (PMID 38331085)
- tris(1,3-dichloro-2-propyl)phosphate results in increased negative regulation of cell population proliferation, in RAW 264.7 Cells (PMID 30842366)
- tris(1,3-dichloro-2-propyl)phosphate results in increased negative regulation of mitotic cell cycle, in RAW 264.7 Cells (PMID 30842366)
- tris(1,3-dichloro-2-propyl)phosphate results in increased positive regulation of apoptotic process, in RAW 264.7 Cells (PMID 30842366)
- tris(1,3-dichloro-2-propyl)phosphate results in increased positive regulation of apoptotic process, in Spermatocytes, Cell Line (PMID 38331085)
- tris(1,3-dichloro-2-propyl)phosphate results in increased positive regulation of endoplasmic reticulum stress-induced intrinsic apoptotic signaling pathway, in Spermatocytes, Cell Line (PMID 38331085)
- tris(1,3-dichloro-2-propyl)phosphate results in increased positive regulation of mitochondrial depolarization, in Macrophages (PMID 34036598)
- tris(1,3-dichloro-2-propyl)phosphate results in increased positive regulation of mitochondrial membrane potential, in Spermatocytes, Cell Line (PMID 38331085)
- [tris(1,3-dichloro-2-propyl)phosphate co-treated with Tritolyl Phosphates co-treated with triphenyl phosphate] results in increased positive regulation of multicellular organism growth, in Body Regions (PMID 32360330)
- tris(1,3-dichloro-2-propyl)phosphate results in increased positive regulation of reactive oxygen species biosynthetic process, in RAW 264.7 Cells (PMID 30842366)
- [tris(1,3-dichloro-2-propyl)phosphate results in increased positive regulation of reactive oxygen species biosynthetic process] which results in increased abundance of Reactive Oxygen Species, in Leydig Cells, Cell Line, Tumor (PMID 35135005)
- tris(1,3-dichloro-2-propyl)phosphate affects progesterone secretion, in Leydig Cells, Cell Line, Tumor (PMID 36115506)
- [tris(1,3-dichloro-2-propyl)phosphate affects progesterone secretion] which results in decreased secretion of Progesterone, in Leydig Cells, Cell Line, Tumor (PMID 36115506)
- tris(1,3-dichloro-2-propyl)phosphate affects reactive oxygen species metabolic process, in Leydig Cells, Cell Line, Tumor, Intracellular Space (PMID 36115506)
- [tris(1,3-dichloro-2-propyl)phosphate affects reactive oxygen species metabolic process] which results in increased abundance of Reactive Oxygen Species, in Leydig Cells, Cell Line, Tumor, Intracellular Space (PMID 36115506)
- [tris(1,3-dichloro-2-propyl)phosphate co-treated with Tritolyl Phosphates co-treated with triphenyl phosphate] affects urogenital system development, in Urogenital System (PMID 32360330)
